Organism: Candida glabrata CBS138
Source: YEASTRACT+
Targets: 2 genes: 0 with DNA binding evidence, 2 with expression evidence, 0 with both
Sign: positive means that the factor raises the gene's expression

RT-PCR - wt vs TF mutant (indirect evidence; PMID 21199190). Strain CBS138. Condition: Serum. Genes positively regulated (1):
AUS1

RT-PCR - wt vs TF mutant (indirect evidence; PMID 25463012). Strain CBS138. Condition: Ferrozine. Genes positively regulated (1):
TIR3

RT-PCR - wt vs TF mutant (indirect evidence; PMID 25463012). Strain CBS138. Condition: Serum. Genes positively regulated (1):
TIR3

Regulon: UPC2B regulon
Systematic name: CAGL0F07865g
